Reactions recorded in HMDB (Homo sapiens)

6-[3-(3,4-dimethoxyphenyl)oxiran-2-yl]-4-methoxy-2H-pyran-2-one = 2-amino-4-({1-[(carboxymethyl)-C-hydroxycarbonimidoyl]-2-{[2-(3,4-dimethoxyphenyl)-2-hydroxy-1-(4-methoxy-2-oxo-2H-pyran-6-yl)ethyl]sulfanyl}ethyl}-C-hydroxycarbonimidoyl)butanoic acid
11,14-dihydroxy-6,8,19-trioxapentacyclo[10.7.0.0²,⁹.0³,⁷.0¹³,¹⁷]nonadeca-1(12),2(9),4,10,13(17)-pentaene-16,18-dione = 3,4,5-trihydroxy-6-({14-hydroxy-16,18-dioxo-6,8,19-trioxapentacyclo[10.7.0.0²,⁹.0³,⁷.0¹³,¹⁷]nonadeca-1,4,9,11,13(17)-pentaen-11-yl}oxy)oxane-2-carboxylic acid
11,14-dihydroxy-6,8,19-trioxapentacyclo[10.7.0.0²,⁹.0³,⁷.0¹³,¹⁷]nonadeca-1(12),2(9),4,10,13(17)-pentaene-16,18-dione = {11-hydroxy-16,18-dioxo-6,8,19-trioxapentacyclo[10.7.0.0²,⁹.0³,⁷.0¹³,¹⁷]nonadeca-1(12),2(9),4,10,13(17)-pentaen-14-yl}oxidanesulfonic acid
6-[3-(4-hydroxy-3-methoxyphenyl)oxiran-2-yl]-4-methoxy-2H-pyran-2-one = 2-amino-4-({1-[(carboxymethyl)-C-hydroxycarbonimidoyl]-2-{[2-hydroxy-1-(4-hydroxy-3-methoxyphenyl)-2-(4-methoxy-2-oxo-2H-pyran-6-yl)ethyl]sulfanyl}ethyl}-C-hydroxycarbonimidoyl)butanoic acid
6-[3-(4-hydroxy-3-methoxyphenyl)oxiran-2-yl]-4-methoxy-2H-pyran-2-one = 2-amino-4-({1-[(carboxymethyl)-C-hydroxycarbonimidoyl]-2-{[2-hydroxy-2-(4-hydroxy-3-methoxyphenyl)-1-(4-methoxy-2-oxo-2H-pyran-6-yl)ethyl]sulfanyl}ethyl}-C-hydroxycarbonimidoyl)butanoic acid
5,7,11,14,18-pentaoxahexacyclo[11.11.0.0²,¹⁰.0⁴,⁸.0¹⁵,²³.0¹⁷,²¹]tetracosa-2,4(8),9,15(23),16,19,21-heptaene-1,24-diol = 3,4,5-trihydroxy-6-({1-hydroxy-5,7,11,14,18-pentaoxahexacyclo[11.11.0.0²,¹⁰.0⁴,⁸.0¹⁵,²³.0¹⁷,²¹]tetracosa-2,4(8),9,15(23),16,19,21-heptaen-24-yl}oxy)oxane-2-carboxylic acid
5,7,11,14,18-pentaoxahexacyclo[11.11.0.0²,¹⁰.0⁴,⁸.0¹⁵,²³.0¹⁷,²¹]tetracosa-2,4(8),9,15(23),16,19,21-heptaene-1,24-diol = 3,4,5-trihydroxy-6-({24-hydroxy-5,7,11,14,18-pentaoxahexacyclo[11.11.0.0²,¹⁰.0⁴,⁸.0¹⁵,²³.0¹⁷,²¹]tetracosa-2,4(8),9,15(23),16,19,21-heptaen-1-yl}oxy)oxane-2-carboxylic acid
5,7,11,14,18-pentaoxahexacyclo[11.11.0.0²,¹⁰.0⁴,⁸.0¹⁵,²³.0¹⁷,²¹]tetracosa-2,4(8),9,15(23),16,19,21-heptaene-1,24-diol = {1-hydroxy-5,7,11,14,18-pentaoxahexacyclo[11.11.0.0²,¹⁰.0⁴,⁸.0¹⁵,²³.0¹⁷,²¹]tetracosa-2,4(8),9,15(23),16,19,21-heptaen-24-yl}oxidanesulfonic acid
6-(hydroxymethyl)-6-methyl-5,12,20-trioxapentacyclo[11.8.0.0²,¹¹.0⁴,⁹.0¹⁴,¹⁹]henicosa-2(11),3,7,9,14(19),15,17-heptaene-1,17-diol = 3,4,5-trihydroxy-6-{[1-hydroxy-6-(hydroxymethyl)-6-methyl-5,12,20-trioxapentacyclo[11.8.0.0²,¹¹.0⁴,⁹.0¹⁴,¹⁹]henicosa-2(11),3,7,9,14(19),15,17-heptaen-17-yl]oxy}oxane-2-carboxylic acid
6-(hydroxymethyl)-6-methyl-5,12,20-trioxapentacyclo[11.8.0.0²,¹¹.0⁴,⁹.0¹⁴,¹⁹]henicosa-2(11),3,7,9,14(19),15,17-heptaene-1,17-diol = ({1,17-dihydroxy-6-methyl-5,12,20-trioxapentacyclo[11.8.0.0²,¹¹.0⁴,⁹.0¹⁴,¹⁹]henicosa-2(11),3,7,9,14(19),15,17-heptaen-6-yl}methoxy)sulfonic acid
6,6-dimethyl-5,12,20-trioxapentacyclo[11.8.0.0²,¹¹.0⁴,⁹.0¹⁴,¹⁹]henicosa-2(11),3,7,9,14(19),15,17-heptaene-1,16,17-triol = 6-({1,17-dihydroxy-6,6-dimethyl-5,12,20-trioxapentacyclo[11.8.0.0²,¹¹.0⁴,⁹.0¹⁴,¹⁹]henicosa-2(11),3,7,9,14,16,18-heptaen-16-yl}oxy)-3,4,5-trihydroxyoxane-2-carboxylic acid
6,6-dimethyl-5,12,20-trioxapentacyclo[11.8.0.0²,¹¹.0⁴,⁹.0¹⁴,¹⁹]henicosa-2(11),3,7,9,14(19),15,17-heptaene-1,16,17-triol = 6-({1,16-dihydroxy-6,6-dimethyl-5,12,20-trioxapentacyclo[11.8.0.0²,¹¹.0⁴,⁹.0¹⁴,¹⁹]henicosa-2(11),3,7,9,14,16,18-heptaen-17-yl}oxy)-3,4,5-trihydroxyoxane-2-carboxylic acid
19,19-dimethyl-4,12,17,20-tetraoxahexacyclo[11.9.0.0²,¹¹.0⁵,¹⁰.0¹⁵,²¹.0¹⁶,¹⁸]docosa-1(13),5(10),6,8,14,21-hexaene-2,7-diol = 3,4,5-trihydroxy-6-({2-hydroxy-19,19-dimethyl-4,12,17,20-tetraoxahexacyclo[11.9.0.0²,¹¹.0⁵,¹⁰.0¹⁵,²¹.0¹⁶,¹⁸]docosa-1(13),5(10),6,8,14,21-hexaen-7-yl}oxy)oxane-2-carboxylic acid
6,6-dimethyl-5,12,20-trioxapentacyclo[11.8.0.0²,¹¹.0⁴,⁹.0¹⁴,¹⁹]henicosa-2(11),3,7,9,14(19),15,17-heptaene-1,17,18-triol = 6-({1,17-dihydroxy-6,6-dimethyl-5,12,20-trioxapentacyclo[11.8.0.0²,¹¹.0⁴,⁹.0¹⁴,¹⁹]henicosa-2(11),3,7,9,14(19),15,17-heptaen-18-yl}oxy)-3,4,5-trihydroxyoxane-2-carboxylic acid
6,6-dimethyl-5,12,20-trioxapentacyclo[11.8.0.0²,¹¹.0⁴,⁹.0¹⁴,¹⁹]henicosa-2(11),3,7,9,14(19),15,17-heptaene-1,17,18-triol = 6-({1,18-dihydroxy-6,6-dimethyl-5,12,20-trioxapentacyclo[11.8.0.0²,¹¹.0⁴,⁹.0¹⁴,¹⁹]henicosa-2(11),3,7,9,14(19),15,17-heptaen-17-yl}oxy)-3,4,5-trihydroxyoxane-2-carboxylic acid
6,6-dimethyl-5,12,20-trioxapentacyclo[11.8.0.0²,¹¹.0⁴,⁹.0¹⁴,¹⁹]henicosa-2(11),3,7,9,14,16,18-heptaene-1,15,17-triol = 6-({1,17-dihydroxy-6,6-dimethyl-5,12,20-trioxapentacyclo[11.8.0.0²,¹¹.0⁴,⁹.0¹⁴,¹⁹]henicosa-2(11),3,7,9,14(19),15,17-heptaen-15-yl}oxy)-3,4,5-trihydroxyoxane-2-carboxylic acid
6,6-dimethyl-5,12,20-trioxapentacyclo[11.8.0.0²,¹¹.0⁴,⁹.0¹⁴,¹⁹]henicosa-2(11),3,7,9,14,16,18-heptaene-1,15,17-triol = 6-({1,15-dihydroxy-6,6-dimethyl-5,12,20-trioxapentacyclo[11.8.0.0²,¹¹.0⁴,⁹.0¹⁴,¹⁹]henicosa-2(11),3,7,9,14,16,18-heptaen-17-yl}oxy)-3,4,5-trihydroxyoxane-2-carboxylic acid
1,16-dihydroxy-5,7,11,14,18-pentaoxahexacyclo[11.11.0.0²,¹⁰.0⁴,⁸.0¹⁵,²³.0¹⁷,²¹]tetracosa-2,4(8),9,15(23),16,19,21-heptaen-24-one = 3,4,5-trihydroxy-6-({1-hydroxy-24-oxo-5,7,11,14,18-pentaoxahexacyclo[11.11.0.0²,¹⁰.0⁴,⁸.0¹⁵,²³.0¹⁷,²¹]tetracosa-2,4(8),9,15(23),16,19,21-heptaen-16-yl}oxy)oxane-2-carboxylic acid
16-methoxy-5,7,11,14,18-pentaoxahexacyclo[11.11.0.0²,¹⁰.0⁴,⁸.0¹⁵,²³.0¹⁷,²¹]tetracosa-2,4(8),9,15(23),16,19,21-heptaene-1,24-diol = 3,4,5-trihydroxy-6-({1-hydroxy-16-methoxy-5,7,11,14,18-pentaoxahexacyclo[11.11.0.0²,¹⁰.0⁴,⁸.0¹⁵,²³.0¹⁷,²¹]tetracosa-2,4(8),9,15(23),16,19,21-heptaen-24-yl}oxy)oxane-2-carboxylic acid
16-methoxy-5,7,11,14,18-pentaoxahexacyclo[11.11.0.0²,¹⁰.0⁴,⁸.0¹⁵,²³.0¹⁷,²¹]tetracosa-2,4(8),9,15(23),16,19,21-heptaene-1,24-diol = 3,4,5-trihydroxy-6-({24-hydroxy-16-methoxy-5,7,11,14,18-pentaoxahexacyclo[11.11.0.0²,¹⁰.0⁴,⁸.0¹⁵,²³.0¹⁷,²¹]tetracosa-2,4(8),9,15(23),16,19,21-heptaen-1-yl}oxy)oxane-2-carboxylic acid
16-methoxy-5,7,11,14,18-pentaoxahexacyclo[11.11.0.0²,¹⁰.0⁴,⁸.0¹⁵,²³.0¹⁷,²¹]tetracosa-2,4(8),9,15(23),16,19,21-heptaene-1,24-diol = {1-hydroxy-16-methoxy-5,7,11,14,18-pentaoxahexacyclo[11.11.0.0²,¹⁰.0⁴,⁸.0¹⁵,²³.0¹⁷,²¹]tetracosa-2,4(8),9,15(23),16,19,21-heptaen-24-yl}oxidanesulfonic acid
3,5,7-trihydroxy-2-(1-hydroxy-3,5-dimethoxy-4-oxocyclohexa-2,5-dien-1-yl)-1λ⁴-chromen-1-ylium = 3-[(6-carboxy-3,4,5-trihydroxyoxan-2-yl)oxy]-5,7-dihydroxy-2-(1-hydroxy-3,5-dimethoxy-4-oxocyclohexa-2,5-dien-1-yl)-1λ⁴-chromen-1-ylium
3,5,7-trihydroxy-2-(1-hydroxy-3,5-dimethoxy-4-oxocyclohexa-2,5-dien-1-yl)-1λ⁴-chromen-1-ylium = (6-carboxy-3,4,5-trihydroxyoxan-2-yl)[3,5-dihydroxy-2-(1-hydroxy-3,5-dimethoxy-4-oxocyclohexa-2,5-dien-1-yl)-7H-chromen-7-ylidene]oxidanium
3,5,7-trihydroxy-2-(1-hydroxy-3,5-dimethoxy-4-oxocyclohexa-2,5-dien-1-yl)-1λ⁴-chromen-1-ylium = 5-[(6-carboxy-3,4,5-trihydroxyoxan-2-yl)oxy]-3,7-dihydroxy-2-(1-hydroxy-3,5-dimethoxy-4-oxocyclohexa-2,5-dien-1-yl)-1λ⁴-chromen-1-ylium
5-hydroxy-8-(hydroxymethyl)-8-methyl-6-(3-methylbutanoyl)-4-phenyl-2H,8H-pyrano[2,3-f]chromen-2-one = 3,4,5-trihydroxy-6-{[8-(hydroxymethyl)-8-methyl-6-(3-methylbutanoyl)-2-oxo-4-phenyl-2H,8H-pyrano[2,3-f]chromen-5-yl]oxy}oxane-2-carboxylic acid
5-hydroxy-4-(2-hydroxyphenyl)-8,8-dimethyl-6-(3-methylbutanoyl)-2H,8H-pyrano[2,3-f]chromen-2-one = 3,4,5-trihydroxy-6-{2-[5-hydroxy-8,8-dimethyl-6-(3-methylbutanoyl)-2-oxo-2H,8H-pyrano[2,3-f]chromen-4-yl]phenoxy}oxane-2-carboxylic acid
5-hydroxy-4-(2-hydroxyphenyl)-8,8-dimethyl-6-(3-methylbutanoyl)-2H,8H-pyrano[2,3-f]chromen-2-one = 3,4,5-trihydroxy-6-{[4-(2-hydroxyphenyl)-8,8-dimethyl-6-(3-methylbutanoyl)-2-oxo-2H,8H-pyrano[2,3-f]chromen-5-yl]oxy}oxane-2-carboxylic acid
5-hydroxy-6-(3-hydroxy-3-methylbutanoyl)-8,8-dimethyl-4-phenyl-2H,8H-pyrano[2,3-f]chromen-2-one = 3,4,5-trihydroxy-6-{[6-(3-hydroxy-3-methylbutanoyl)-8,8-dimethyl-2-oxo-4-phenyl-2H,8H-pyrano[2,3-f]chromen-5-yl]oxy}oxane-2-carboxylic acid
5-hydroxy-4-(4-hydroxyphenyl)-8,8-dimethyl-6-(3-methylbutanoyl)-2H,8H-pyrano[2,3-f]chromen-2-one = 3,4,5-trihydroxy-6-{4-[5-hydroxy-8,8-dimethyl-6-(3-methylbutanoyl)-2-oxo-2H,8H-pyrano[2,3-f]chromen-4-yl]phenoxy}oxane-2-carboxylic acid
5-hydroxy-4-(4-hydroxyphenyl)-8,8-dimethyl-6-(3-methylbutanoyl)-2H,8H-pyrano[2,3-f]chromen-2-one = 3,4,5-trihydroxy-6-{[4-(4-hydroxyphenyl)-8,8-dimethyl-6-(3-methylbutanoyl)-2-oxo-2H,8H-pyrano[2,3-f]chromen-5-yl]oxy}oxane-2-carboxylic acid
8-hydroxy-12,12-dimethyl-9-(3-methylbutanoyl)-6-phenyl-3,11,14-trioxatetracyclo[8.5.0.0²,⁷.0¹³,¹⁵]pentadeca-1,5,7,9-tetraen-4-one = 6-{[12,12-dimethyl-9-(3-methylbutanoyl)-4-oxo-6-phenyl-3,11,14-trioxatetracyclo[8.5.0.0²,⁷.0¹³,¹⁵]pentadeca-1,5,7,9-tetraen-8-yl]oxy}-3,4,5-trihydroxyoxane-2-carboxylic acid
8-hydroxy-12,12-dimethyl-9-(3-methylbutanoyl)-6-phenyl-3,11,14-trioxatetracyclo[8.5.0.0²,⁷.0¹³,¹⁵]pentadeca-1,5,7,9-tetraen-4-one = 2-amino-4-({1-[(carboxymethyl)-C-hydroxycarbonimidoyl]-2-{[5,9-dihydroxy-8,8-dimethyl-6-(3-methylbutanoyl)-2-oxo-4-phenyl-2H,8H,9H,10H-pyrano[2,3-h]chromen-10-yl]sulfanyl}ethyl}-C-hydroxycarbonimidoyl)butanoic acid
8-hydroxy-12,12-dimethyl-9-(3-methylbutanoyl)-6-phenyl-3,11,14-trioxatetracyclo[8.5.0.0²,⁷.0¹³,¹⁵]pentadeca-1,5,7,9-tetraen-4-one = 2-amino-4-({1-[(carboxymethyl)-C-hydroxycarbonimidoyl]-2-{[5,10-dihydroxy-8,8-dimethyl-6-(3-methylbutanoyl)-2-oxo-4-phenyl-2H,8H,9H,10H-pyrano[2,3-h]chromen-9-yl]sulfanyl}ethyl}-C-hydroxycarbonimidoyl)butanoic acid
5-hydroxy-6-(4-hydroxy-3-methylbutanoyl)-8,8-dimethyl-4-phenyl-2H,8H-pyrano[2,3-f]chromen-2-one = 3,4,5-trihydroxy-6-{[6-(4-hydroxy-3-methylbutanoyl)-8,8-dimethyl-2-oxo-4-phenyl-2H,8H-pyrano[2,3-f]chromen-5-yl]oxy}oxane-2-carboxylic acid
5-hydroxy-4-(3-hydroxyphenyl)-8,8-dimethyl-6-(3-methylbutanoyl)-2H,8H-pyrano[2,3-f]chromen-2-one = 3,4,5-trihydroxy-6-{3-[5-hydroxy-8,8-dimethyl-6-(3-methylbutanoyl)-2-oxo-2H,8H-pyrano[2,3-f]chromen-4-yl]phenoxy}oxane-2-carboxylic acid
5-hydroxy-4-(3-hydroxyphenyl)-8,8-dimethyl-6-(3-methylbutanoyl)-2H,8H-pyrano[2,3-f]chromen-2-one = 3,4,5-trihydroxy-6-{[4-(3-hydroxyphenyl)-8,8-dimethyl-6-(3-methylbutanoyl)-2-oxo-2H,8H-pyrano[2,3-f]chromen-5-yl]oxy}oxane-2-carboxylic acid
8-hydroxy-12,12-dimethyl-6-phenyl-3,11,14-trioxatetracyclo[8.5.0.0²,⁷.0¹³,¹⁵]pentadeca-1(10),2(7),5,8-tetraen-4-one = 6-({12,12-dimethyl-4-oxo-6-phenyl-3,11,14-trioxatetracyclo[8.5.0.0²,⁷.0¹³,¹⁵]pentadeca-1(10),2(7),5,8-tetraen-8-yl}oxy)-3,4,5-trihydroxyoxane-2-carboxylic acid
8-hydroxy-12,12-dimethyl-6-phenyl-3,11,14-trioxatetracyclo[8.5.0.0²,⁷.0¹³,¹⁵]pentadeca-1(10),2(7),5,8-tetraen-4-one = 2-amino-4-({1-[(carboxymethyl)-C-hydroxycarbonimidoyl]-2-({5,9-dihydroxy-8,8-dimethyl-2-oxo-4-phenyl-2H,8H,9H,10H-pyrano[2,3-h]chromen-10-yl}sulfanyl)ethyl}-C-hydroxycarbonimidoyl)butanoic acid
8-hydroxy-12,12-dimethyl-6-phenyl-3,11,14-trioxatetracyclo[8.5.0.0²,⁷.0¹³,¹⁵]pentadeca-1(10),2(7),5,8-tetraen-4-one = 2-amino-4-({1-[(carboxymethyl)-C-hydroxycarbonimidoyl]-2-({5,10-dihydroxy-8,8-dimethyl-2-oxo-4-phenyl-2H,8H,9H,10H-pyrano[2,3-h]chromen-9-yl}sulfanyl)ethyl}-C-hydroxycarbonimidoyl)butanoic acid
4-[2-(2H-1,3-benzodioxol-5-yl)ethyl]-6-methoxy-3,7-dioxabicyclo[4.1.0]heptan-2-one = 2-amino-4-{[2-({6-[2-(2H-1,3-benzodioxol-5-yl)ethyl]-3-hydroxy-4-methoxy-2-oxooxan-4-yl}sulfanyl)-1-[(carboxymethyl)-C-hydroxycarbonimidoyl]ethyl]-C-hydroxycarbonimidoyl}butanoic acid
4-[2-(2H-1,3-benzodioxol-5-yl)ethyl]-6-methoxy-3,7-dioxabicyclo[4.1.0]heptan-2-one = 2-amino-4-{[2-({6-[2-(2H-1,3-benzodioxol-5-yl)ethyl]-4-hydroxy-4-methoxy-2-oxooxan-3-yl}sulfanyl)-1-[(carboxymethyl)-C-hydroxycarbonimidoyl]ethyl]-C-hydroxycarbonimidoyl}butanoic acid
3,7,15-trihydroxy-16,17-dimethoxytricyclo[12.3.1.1²,⁶]nonadeca-1(17),2,4,6(19),14(18),15-hexaen-9-one = 6-({7,15-dihydroxy-16,17-dimethoxy-9-oxotricyclo[12.3.1.1²,⁶]nonadeca-1(17),2,4,6(19),14(18),15-hexaen-3-yl}oxy)-3,4,5-trihydroxyoxane-2-carboxylic acid
3,7,15-trihydroxy-16,17-dimethoxytricyclo[12.3.1.1²,⁶]nonadeca-1(17),2,4,6(19),14(18),15-hexaen-9-one = 6-({13,17-dihydroxy-3,4-dimethoxy-11-oxotricyclo[12.3.1.1²,⁶]nonadeca-1(17),2,4,6(19),14(18),15-hexaen-5-yl}oxy)-3,4,5-trihydroxyoxane-2-carboxylic acid
3,13,15-trihydroxy-16,17-dimethoxytricyclo[12.3.1.1²,⁶]nonadeca-1(18),2,4,6(19),14,16-hexaen-9-one = 6-({13,15-dihydroxy-16,17-dimethoxy-9-oxotricyclo[12.3.1.1²,⁶]nonadeca-1(18),2,4,6(19),14,16-hexaen-3-yl}oxy)-3,4,5-trihydroxyoxane-2-carboxylic acid
3,13,15-trihydroxy-16,17-dimethoxytricyclo[12.3.1.1²,⁶]nonadeca-1(18),2,4,6(19),14,16-hexaen-9-one = 6-({7,17-dihydroxy-3,4-dimethoxy-11-oxotricyclo[12.3.1.1²,⁶]nonadeca-1(17),2(19),3,5,14(18),15-hexaen-5-yl}oxy)-3,4,5-trihydroxyoxane-2-carboxylic acid
3,10,15-trihydroxy-16,17-dimethoxytricyclo[12.3.1.1²,⁶]nonadeca-1(17),2,4,6(19),14(18),15-hexaen-9-one = 6-({10,15-dihydroxy-16,17-dimethoxy-9-oxotricyclo[12.3.1.1²,⁶]nonadeca-1(17),2,4,6(19),14(18),15-hexaen-3-yl}oxy)-3,4,5-trihydroxyoxane-2-carboxylic acid
3,10,15-trihydroxy-16,17-dimethoxytricyclo[12.3.1.1²,⁶]nonadeca-1(17),2,4,6(19),14(18),15-hexaen-9-one = 6-({10,17-dihydroxy-3,4-dimethoxy-11-oxotricyclo[12.3.1.1²,⁶]nonadeca-1(17),2,4,6(19),14(18),15-hexaen-5-yl}oxy)-3,4,5-trihydroxyoxane-2-carboxylic acid
3,10,15-trihydroxy-16,17-dimethoxytricyclo[12.3.1.1²,⁶]nonadeca-1(17),2,4,6(19),14(18),15-hexaen-9-one = {5,17-dihydroxy-3,4-dimethoxy-11-oxotricyclo[12.3.1.1²,⁶]nonadeca-1(17),2,4,6(19),14(18),15-hexaen-10-yl}oxidanesulfonic acid
3,15,17-trihydroxy-16-methoxytricyclo[12.3.1.1²,⁶]nonadeca-1(17),2,4,6(19),14(18),15-hexaen-9-one = 6-({15,17-dihydroxy-16-methoxy-9-oxotricyclo[12.3.1.1²,⁶]nonadeca-1(17),2,4,6(19),14(18),15-hexaen-3-yl}oxy)-3,4,5-trihydroxyoxane-2-carboxylic acid
3,15,17-trihydroxy-16-methoxytricyclo[12.3.1.1²,⁶]nonadeca-1(17),2,4,6(19),14(18),15-hexaen-9-one = 6-({5,17-dihydroxy-4-methoxy-11-oxotricyclo[12.3.1.1²,⁶]nonadeca-1(17),2,4,6(19),14(18),15-hexaen-3-yl}oxy)-3,4,5-trihydroxyoxane-2-carboxylic acid
3,15,17-trihydroxy-16-methoxytricyclo[12.3.1.1²,⁶]nonadeca-1(17),2,4,6(19),14(18),15-hexaen-9-one = 6-({3,17-dihydroxy-4-methoxy-11-oxotricyclo[12.3.1.1²,⁶]nonadeca-1(17),2(19),3,5,14(18),15-hexaen-5-yl}oxy)-3,4,5-trihydroxyoxane-2-carboxylic acid
3,15,16-trihydroxy-17-methoxytricyclo[12.3.1.1²,⁶]nonadeca-1(17),2,4,6(19),14(18),15-hexaen-9-one = 6-({15,16-dihydroxy-17-methoxy-9-oxotricyclo[12.3.1.1²,⁶]nonadeca-1(17),2,4,6(19),14(18),15-hexaen-3-yl}oxy)-3,4,5-trihydroxyoxane-2-carboxylic acid
3,15,16-trihydroxy-17-methoxytricyclo[12.3.1.1²,⁶]nonadeca-1(17),2,4,6(19),14(18),15-hexaen-9-one = 6-({4,17-dihydroxy-3-methoxy-11-oxotricyclo[12.3.1.1²,⁶]nonadeca-1(17),2,4,6(19),14(18),15-hexaen-5-yl}oxy)-3,4,5-trihydroxyoxane-2-carboxylic acid
3,15,16-trihydroxy-17-methoxytricyclo[12.3.1.1²,⁶]nonadeca-1(17),2,4,6(19),14(18),15-hexaen-9-one = 6-({5,17-dihydroxy-3-methoxy-11-oxotricyclo[12.3.1.1²,⁶]nonadeca-1(17),2,4,6(19),14(18),15-hexaen-4-yl}oxy)-3,4,5-trihydroxyoxane-2-carboxylic acid
3,17-dihydroxy-16-methoxytricyclo[12.3.1.1²,⁶]nonadeca-1(17),2,4,6(19),14(18),15-hexaen-9-one = 3,4,5-trihydroxy-6-({17-hydroxy-16-methoxy-9-oxotricyclo[12.3.1.1²,⁶]nonadeca-1(17),2,4,6(19),14(18),15-hexaen-3-yl}oxy)oxane-2-carboxylic acid
3,17-dihydroxy-16-methoxytricyclo[12.3.1.1²,⁶]nonadeca-1(17),2,4,6(19),14(18),15-hexaen-9-one = 3,4,5-trihydroxy-6-({17-hydroxy-4-methoxy-11-oxotricyclo[12.3.1.1²,⁶]nonadeca-1(17),2,4,6(19),14(18),15-hexaen-3-yl}oxy)oxane-2-carboxylic acid
3,16-dihydroxy-17-methoxytricyclo[12.3.1.1²,⁶]nonadeca-1(17),2,4,6(19),14(18),15-hexaen-9-one = 3,4,5-trihydroxy-6-({16-hydroxy-17-methoxy-9-oxotricyclo[12.3.1.1²,⁶]nonadeca-1(17),2,4,6(19),14(18),15-hexaen-3-yl}oxy)oxane-2-carboxylic acid
3,16-dihydroxy-17-methoxytricyclo[12.3.1.1²,⁶]nonadeca-1(17),2,4,6(19),14(18),15-hexaen-9-one = 3,4,5-trihydroxy-6-({17-hydroxy-3-methoxy-11-oxotricyclo[12.3.1.1²,⁶]nonadeca-1(17),2,4,6(19),14(18),15-hexaen-4-yl}oxy)oxane-2-carboxylic acid
16,17-dimethoxytricyclo[12.3.1.1²,⁶]nonadeca-1(17),2,4,6(19),14(18),15-hexaene-3,9-diol = 3,4,5-trihydroxy-6-({9-hydroxy-16,17-dimethoxytricyclo[12.3.1.1²,⁶]nonadeca-1(17),2,4,6(19),14(18),15-hexaen-3-yl}oxy)oxane-2-carboxylic acid
3,10-dihydroxy-16,17-dimethoxytricyclo[12.3.1.1²,⁶]nonadeca-1(17),2,4,6(19),14(18),15-hexaen-9-one = 3,4,5-trihydroxy-6-({10-hydroxy-16,17-dimethoxy-9-oxotricyclo[12.3.1.1²,⁶]nonadeca-1(17),2,4,6(19),14(18),15-hexaen-3-yl}oxy)oxane-2-carboxylic acid